Caption: Immune system and inflammation pathway in AD. In AD, the accumulation of Aβ plaques (step 1) causes activation of microglia resulting in synaptic phagocytosis (step 2) and therefore neurodegeneration. This creates a self-perpetuating cycle (step 3) that increases neurodegeneration and induces a state of chronic neuroinflammation. Abbreviations: Aβ, amyloid beta; AD, Alzheimer’s Disease.
Paper: Physical Exercise and Alzheimer’s Disease: Effects on Pathophysiological Molecular Pathways of the Disease. Susana López-Ortiz, et al. Int J Mol Sci. 2021 Mar;22(6):2897. PMC7999827, F2
Pathway figure: Immune system and inflammation pathway in AD
